pyralomicin 1a biosynthetic gene cluster from Nonomuraea spiralis (MIBiG BGC0001038)

Organism: Nonomuraea spiralis (NCBI taxon 46182)
Biosynthetic class: NRPS, Type I; PKS, Type I
Locus: JX424761.1. Evidence linking the locus to the compound: Enzymatic assays
Annotation: completeness complete, quality questionable.

Compounds
- pyralomicin 1a: C20H19Cl2NO7, 455.0539 Da; SMILES CO[C@H]1[C@H](O)[C@@H](O)[C@@H](C=C1CO)N1C(Cl)=CC2=C1OC1=C(C(O)=C(Cl)C=C1C)C2=O; bioactivity: antibacterial; database ids npatlas:NPA013382, pubchem:3072006

Assembly line
Module 0 on prlK (NRPS type1): adenylation selecting proline [Structure-based inference]
Module 1 on prlP (PKS modular): ketosynthase - acyltransferase - ACP
Module 2 on prlQ (PKS modular): ketosynthase - acyltransferase - ketoreductase - ACP
Module 3 on prlQ (PKS modular): ketosynthase - acyltransferase - dehydratase - ketoreductase - ACP

Genes, in cluster order
- prlZ (AGC24248.1): prlZ. role: regulation
- prlY2 (AGC24249.1): prlY2. role: regulation
- prlY1 (AGC24250.1): prlY1. role: regulation
- prlX (AGC24251.1): prlX. role: precursor biosynthesis
- prlW (AGC24252.1): prlW. role: precursor biosynthesis; domain order PKS_KR
- prlV (AGC24253.1): prlV. role: precursor biosynthesis; domain order PKS_ER
- prlU (AGC24254.1): prlU. role: precursor biosynthesis
- prlA (AGC24255.1): prlA. role: precursor biosynthesis (shown by activity assay); domains salQ, ValA, DHQ_synthase
- prlB (AGC24256.1): prlB. role: precursor biosynthesis
- prlC (AGC24257.1): prlC. predicted role: regulatory
- prlD (AGC24258.1): prlD. role: transport
- prlE (AGC24259.1): prlE
- prlF (AGC24260.1): prlF. role: tailoring; domain order oMT
- prlG (AGC24261.1): prlG. role: precursor biosynthesis
- prlH (AGC24262.1): prlH. role: tailoring (shown by knock-out); domains MGT
- prlI (AGC24263.1): prlI. role: regulation
- prlJ (AGC24264.1): prlJ. role: scaffold biosynthesis; domains Acyl-CoA_dh_N, Acyl-CoA_dh_M, Acyl-CoA_dh_1
- prlK (AGC24265.1): prlK. role: scaffold biosynthesis; domain order AMP-binding
- prlL (AGC24266.1): prlL. role: activation / processing
- prlM (AGC24267.1): prlM. role: tailoring
- prlN (AGC24268.1): prlN. role: tailoring; domains Trp_halogenase
- prlO (AGC24269.1): prlO. role: tailoring; domains Trp_halogenase
- prlP (AGC24270.1): prlP. role: scaffold biosynthesis; domain order PKS_KS(Hybrid-KS) - PKS_AT - PKS_KR - PKS_PP
- prlQ (AGC24271.1): prlQ. role: scaffold biosynthesis; domain order PKS_KS(Hybrid-KS) - PKS_AT - PKS_PP
- prlR (AGC24272.1): prlR. role: scaffold biosynthesis
- prlS (AGC24273.1): prlS. role: scaffold biosynthesis
- prlT (AGC24274.1): prlT. role: tailoring; domains Trp_halogenase

References: PMID 23607523, PMID 12195964